# race-specific elicitor A4
KEGG ortholog K13469
Symbol: AVR4

Pathways
Plant-pathogen interaction (map04626)

References
Joosten MH et al. Host resistance to a fungal tomato pathogen lost by a single base-pair change in an avirulence gene. Nature 367:384-6 (1994) PMID:8114941
